Plant MAPK signaling pathway
Determination of the Key Resistance Gene Analogs Involved in Ascochyta rabiei Recognition in Chickpea. Ziwei Zhou, et al. Front Plant Sci. 2019;10:644. PMC6546118, F3

Part of the plant MAPK signaling pathway. The location of gene SUMM2 is labeled in red block.

Text mining of the figure suggests these Homo sapiens genes: MAPK14, MAP3K2, MAPK1, MAPK8, MAPK11, MAPK9, MAP2K3, MAPK13, MAP2K5, MAPK3, MAP2K4, MAP2K6, MAPK10, MAPK12, MAP2K7
